Reaction: H2O + 2'-Deoxyadenosine 3'-phosphate <-> Phosphate + 2'-Deoxycytidine (SABIO-RK)